Subunit: OGA
Organism: Homo sapiens

Complexes listed under this subunit:
OGA x2, ELK1 x2 [PDB; PDB:5vvt]
OGA x2 [PDB; PDB:5uhk, PDB:5un9, PDB:5uhp, PDB:5m7r, PDB:5m7t, PDB:6pm9, PDB:5uhl, PDB:9ba8]